EC 1.16.1.8: [methionine synthase] reductase (BRENDA) (part 2 of 2)
Reaction: 2 [methionine synthase]-methylcob(I)alamin + 2 S-adenosylhomocysteine + NADP+ = 2 [methionine synthase]-cob(II)alamin + NADPH + H+ + 2 S-adenosyl-L-methionine

Protein in Mus musculus: studied in [Elmore 2007]
Variants in Mus musculus: construction of mouse model with a gene trap in the methionine synthase reductase gene. Mutant animals have increased plasma homocyst(e)ine, decreased plasma methionine, and increased tissue methyltetrahydrofolate levels. Mice do not show decreases in the S-adenosylmethionine/S-adenosylhomocysteine ratio in most tissues [Elmore 2007]

References:
[Elmore 2007] Elmore, C.L.; Wu, X.; Leclerc, D.; Watson, E.D.; Bottiglieri, T.; Krupenko, N.I.; Krupenko, S.A.; Cross, J.C.; Rozen, R.; Gravel, R.A.; Matthews, R.G. Metabolic derangement of methionine and folate metabolism in mice deficient in methionine synthase reductase (2007), Mol. Genet. Metab., 91, 85-97.